EC 3.4.11.20: aminopeptidase Ey (BRENDA) (part 2 of 2)
Reaction: differs from other aminopeptidases in broad specificity for amino acids in the P1 position and the ability to hydrolyse peptides of four or five residues that contain Pro in the P1' position

KM:
- 0.01 mM for Leu 4-methylcoumarin 7-amide (plasma enzyme); Gallus gallus [Ichishima 1989]
- 0.015 mM for Leu-Gly-Leu (pH 7.5, 30°C); Plasmodium falciparum [Dalal 2012]
- 0.0165 mM for norleucyl-7-amido-4-methylcoumarin (pH 7.4, 37°C); Eimeria tenella [Gras 2014]
- 0.022 mM for Met-Phe (recombinant protein, pH 7.5, 37°C); Plasmodium falciparum [Ragheb 2011]
- 0.0236 mM for (S)-2-amino-4-cyclohexylbutanoyl-7-amido-4-methylcoumarin (pH 7.4, 37°C); Eimeria tenella [Gras 2014]
- 0.0262 mM for homophenylalanyl-7-amido-4-methylcoumarin (pH 7.4, 37°C); Eimeria tenella [Gras 2014]
- 0.0277 mM for homoargininyl-7-amido-4-methylcoumarin (pH 7.4, 37°C); Eimeria tenella [Gras 2014]
- 0.0302 mM for styryl-Ala-7-amido-4-methylcoumarin (pH 7.4, 37°C); Eimeria tenella [Gras 2014]
- 0.0314 mM for L-methionyl-7-amido-4-methylcoumarin (pH 7.4, 37°C); Eimeria tenella [Gras 2014]
- 0.0354 mM for norvalinyl-7-amido-4-methylcoumarin (pH 7.4, 37°C); Eimeria tenella [Gras 2014]
- 0.0598 mM for Ala-7-amido-4-methylcoumarin (pH 7.4, 37°C); Eimeria tenella [Gras 2014]
- 0.065 mM for Met-Phe (recombinant protein, pH 5.5, 37°C); Plasmodium falciparum [Ragheb 2011]
- 0.086 mM for L-arginyl-2-naphthylamide (p68/p35 complex, pH 7.5, 37°C); Plasmodium falciparum [Ragheb 2011]
- 0.11 mM for L-arginyl-2-naphthylamide (p120, pH 7.5, 37°C); Plasmodium falciparum [Ragheb 2011]
- 0.13 mM for Leu-Leu (recombinant protein, pH 7.5, 37°C); Plasmodium falciparum [Ragheb 2011]
- 0.17 mM for L-arginyl-2-naphthylamide (recombinant protein, pH 7.5, 37°C); Plasmodium falciparum [Ragheb 2011]
- 0.2 mM for Leu-Gly-Pro (pH 7.5, 30°C); Plasmodium falciparum [Dalal 2012]
- 0.21 mM for L-alanyl-2-naphthylamide (recombinant protein, pH 7.5, 37°C); Plasmodium falciparum [Ragheb 2011]
- 0.248 mM for L-Lys 4-nitroanilide (pH 7.2, 37°C); Plasmodium falciparum [Gonzalez-Bacerio 2014]
- 0.27 mM for L-Arg 4-nitroanilide (pH 7.2, 37°C); Plasmodium falciparum [Gonzalez-Bacerio 2014]
- 0.304 mM for L-Ala 4-nitroanilide (pH 7.2, 37°C); Plasmodium falciparum [Gonzalez-Bacerio 2014]
- 0.38 mM for Met-Phe (recombinant protein, pH 5.0, 37°C); Plasmodium falciparum [Ragheb 2011]
- 0.4 mM for Arg-Ala (pH 7.5, 30°C); Plasmodium falciparum [Dalal 2012]
- 0.41 mM for Leu-Leu (recombinant protein, pH 5.5, 37°C); Plasmodium falciparum [Ragheb 2011]
- 0.42 mM for Leu-Gly-NH2 (pH 7.5, 30°C); Plasmodium falciparum [Dalal 2012]
- 0.43 mM for Lys-Ala (pH 7.5, 30°C); Plasmodium falciparum [Dalal 2012]
- 0.58 mM for Leu-Pro-Leu-Arg-PheNH2; Gallus gallus [Tanaka 1993a]
- 0.64 mM for Leu-Ala (pH 7.5, 30°C); Plasmodium falciparum [Dalal 2012]
- 0.7 mM for Leu-Gly-Gly (pH 7.5, 30°C); Plasmodium falciparum [Dalal 2012]
- 0.8 mM for Leu 4-methylcoumarin 7-amide (granule enzyme); Gallus gallus [Ichishima 1989]
- 0.95 mM for Leu-Gly (pH 7.5, 30°C); Plasmodium falciparum [Dalal 2012]
- 1.1 mM for L-arginyl-2-naphthylamide (recombinant protein, pH 5.5, 37°C); Plasmodium falciparum [Ragheb 2011]
- 1.2 mM for Leu-Leu (recombinant protein, pH 5.0, 37°C); Plasmodium falciparum [Ragheb 2011]
- 10 mM for Leu-Ala (pH 5.5, 30°C); Plasmodium falciparum [Dalal 2012]
- 35 mM for His-Ala (pH 5.5, 30°C); Plasmodium falciparum [Dalal 2012]
- 4.2 mM for His-Ala (pH 7.5, 30°C); Plasmodium falciparum [Dalal 2012]
- 4.4 mM for L-alanyl-2-naphthylamide (recombinant protein, pH 5.5, 37°C); Plasmodium falciparum [Ragheb 2011]
- 4.9 mM for Leu-NH2 (pH 7.5, 30°C); Plasmodium falciparum [Dalal 2012]
- 8.9 mM for Lys-Ala (pH 5.5, 30°C); Plasmodium falciparum [Dalal 2012]
- 9 mM for Arg-Ala (pH 5.5, 30°C); Plasmodium falciparum [Dalal 2012]

kcat:
- 0.1 s-1 for Leu-Pro-Leu-Arg-PheNH2; Gallus gallus [Tanaka 1993a]
- 0.456 s-1 for Ala-7-amido-4-methylcoumarin (pH 7.4, 37°C); Eimeria tenella [Gras 2014]
- 0.575 s-1 for homoargininyl-7-amido-4-methylcoumarin (pH 7.4, 37°C); Eimeria tenella [Gras 2014]
- 0.577 s-1 for styryl-Ala-7-amido-4-methylcoumarin (pH 7.4, 37°C); Eimeria tenella [Gras 2014]
- 0.658 s-1 for norvalinyl-7-amido-4-methylcoumarin (pH 7.4, 37°C); Eimeria tenella [Gras 2014]
- 0.704 s-1 for L-methionyl-7-amido-4-methylcoumarin (pH 7.4, 37°C); Eimeria tenella [Gras 2014]
- 0.71 s-1 for norleucyl-7-amido-4-methylcoumarin (pH 7.4, 37°C); Eimeria tenella [Gras 2014]
- 0.737 s-1 for (S)-2-amino-4-cyclohexylbutanoyl-7-amido-4-methylcoumarin (pH 7.4, 37°C); Eimeria tenella [Gras 2014]
- 0.836 s-1 for homophenylalanyl-7-amido-4-methylcoumarin (pH 7.4, 37°C); Eimeria tenella [Gras 2014]
- 1 s-1 for His-Ala (pH 5.5, 30°C); Plasmodium falciparum [Dalal 2012]
- 1.15 s-1 for L-Ala 4-nitroanilide (pH 7.2, 37°C); Plasmodium falciparum [Gonzalez-Bacerio 2014]
- 1.4 s-1 for Leu-Leu (recombinant protein, pH 5.0, 37°C); Plasmodium falciparum [Ragheb 2011]
- 1.55 s-1 for L-Lys 4-nitroanilide (pH 7.2, 37°C); Plasmodium falciparum [Gonzalez-Bacerio 2014]
- 1.58 s-1 for L-Arg 4-nitroanilide (pH 7.2, 37°C); Plasmodium falciparum [Gonzalez-Bacerio 2014]
- 1.65 s-1 for L-Leu 4-nitroanilide (pH 7.2, 37°C); Plasmodium falciparum [Gonzalez-Bacerio 2014]
- 11 s-1 for L-arginyl-2-naphthylamide (p68/p35 complex, pH 7.5, 37°C); Plasmodium falciparum [Ragheb 2011]
- 12 s-1 for Leu-Ala (pH 5.5, 30°C); Plasmodium falciparum [Dalal 2012]
- 12 s-1 for Leu-Gly-Pro (pH 7.5, 30°C); Plasmodium falciparum [Dalal 2012]
- 12 s-1 for Leu-Leu (recombinant protein, pH 7.5, 37°C); Plasmodium falciparum [Ragheb 2011]
- 12 s-1 for Leu-NH2 (pH 7.5, 30°C); Plasmodium falciparum [Dalal 2012]
- 15 s-1 for Arg-Ala (pH 5.5, 30°C); Plasmodium falciparum [Dalal 2012]
- 16 s-1 for L-alanyl-2-naphthylamide (recombinant protein, pH 5.5, 37°C); Plasmodium falciparum [Ragheb 2011]
- 2.4 s-1 for His-Ala (pH 7.5, 30°C); Plasmodium falciparum [Dalal 2012]
- 21 s-1 for L-arginyl-2-naphthylamide (recombinant protein, pH 7.5, 37°C); Plasmodium falciparum [Ragheb 2011]
- 21 s-1 for Leu-Gly-Gly (pH 7.5, 30°C); Plasmodium falciparum [Dalal 2012]
- 21 s-1 for Leu-Gly-NH2 (pH 7.5, 30°C); Plasmodium falciparum [Dalal 2012]
- 27 s-1 for Lys-Ala (pH 5.5, 30°C); Plasmodium falciparum [Dalal 2012]
- 27 s-1 for Lys-Ala (pH 7.5, 30°C); Plasmodium falciparum [Dalal 2012]
- 3-6 s-1 for L-alanyl-2-naphthylamide (recombinant protein, pH 7.5, 37°C); Plasmodium falciparum [Ragheb 2011]
- 4.8 s-1 for Leu-Gly-Leu (pH 7.5, 30°C); Plasmodium falciparum [Dalal 2012]
- 5.9 s-1 for Met-Phe (recombinant protein, pH 7.5, 37°C); Plasmodium falciparum [Ragheb 2011]
- 6.5 s-1 for Leu-Gly (pH 7.5, 30°C); Plasmodium falciparum [Dalal 2012]
- 7.4 s-1 for Met-Phe (recombinant protein, pH 5.0, 37°C); Plasmodium falciparum [Ragheb 2011]
- 7.5 s-1 for Met-Phe (recombinant protein, pH 5.5, 37°C); Plasmodium falciparum [Ragheb 2011]
- 7.9 s-1 for Leu-Leu (recombinant protein, pH 5.5, 37°C); Plasmodium falciparum [Ragheb 2011]
- 9.3 s-1 for L-arginyl-2-naphthylamide (p120, pH 7.5, 37°C); Plasmodium falciparum [Ragheb 2011]
- 9.3 s-1 for Leu-Ala (pH 7.5, 30°C); Plasmodium falciparum [Dalal 2012]
- 9.4 s-1 for L-arginyl-2-naphthylamide (recombinant protein, pH 5.5, 37°C); Plasmodium falciparum [Ragheb 2011]
- 9.5 s-1 for Arg-Ala (pH 7.5, 30°C); Plasmodium falciparum [Dalal 2012]

kcat/KM:
- 0.027 mM-1 s-1 for His-Ala (pH 5.5, 30°C); Plasmodium falciparum [Dalal 2012]
- 0.56 mM-1 s-1 for His-Ala (pH 7.5, 30°C); Plasmodium falciparum [Dalal 2012]
- 1.2 mM-1 s-1 for Leu-Ala (pH 5.5, 30°C); Plasmodium falciparum [Dalal 2012]
- 1.2 mM-1 s-1 for Leu-Leu (recombinant protein, pH 5.0, 37°C); Plasmodium falciparum [Ragheb 2011]
- 1.7 mM-1 s-1 for Arg-Ala (pH 5.5, 30°C); Plasmodium falciparum [Dalal 2012]
- 120 mM-1 s-1 for L-arginyl-2-naphthylamide (recombinant protein, pH 7.5, 37°C); Plasmodium falciparum [Ragheb 2011]
- 120 mM-1 s-1 for Met-Phe (recombinant protein, pH 5.5, 37°C); Plasmodium falciparum [Ragheb 2011]
- 130 mM-1 s-1 for L-arginyl-2-naphthylamide (p68/p35 complex, pH 7.5, 37°C); Plasmodium falciparum [Ragheb 2011]
- 14 mM-1 s-1 for Leu-Ala (pH 7.5, 30°C); Plasmodium falciparum [Dalal 2012]
- 170 mM-1 s-1 for L-alanyl-2-naphthylamide (recombinant protein, pH 7.5, 37°C); Plasmodium falciparum [Ragheb 2011]
- 18.6 mM-1 s-1 for norvalinyl-7-amido-4-methylcoumarin (pH 7.4, 37°C); Eimeria tenella [Gras 2014]
- 19 mM-1 s-1 for Met-Phe (recombinant protein, pH 5.0, 37°C); Plasmodium falciparum [Ragheb 2011]
- 19.1 mM-1 s-1 for styryl-Ala-7-amido-4-methylcoumarin (pH 7.4, 37°C); Eimeria tenella [Gras 2014]
- 2.4 mM-1 s-1 for Leu-NH2 (pH 7.5, 30°C); Plasmodium falciparum [Dalal 2012]
- 20 mM-1 s-1 for Leu-Leu (recombinant protein, pH 5.5, 37°C); Plasmodium falciparum [Ragheb 2011]
- 20.8 mM-1 s-1 for homoargininyl-7-amido-4-methylcoumarin (pH 7.4, 37°C); Eimeria tenella [Gras 2014]
- 22.4 mM-1 s-1 for L-methionyl-7-amido-4-methylcoumarin (pH 7.4, 37°C); Eimeria tenella [Gras 2014]
- 23 mM-1 s-1 for Arg-Ala (pH 7.5, 30°C); Plasmodium falciparum [Dalal 2012]
- 270 mM-1 s-1 for Met-Phe (recombinant protein, pH 7.5, 37°C); Plasmodium falciparum [Ragheb 2011]
- 3 mM-1 s-1 for Lys-Ala (pH 5.5, 30°C); Plasmodium falciparum [Dalal 2012]
- 3.7 mM-1 s-1 for L-alanyl-2-naphthylamide (recombinant protein, pH 5.5, 37°C); Plasmodium falciparum [Ragheb 2011]
- 30 mM-1 s-1 for Leu-Gly-Gly (pH 7.5, 30°C); Plasmodium falciparum [Dalal 2012]
- 31.9 mM-1 s-1 for homophenylalanyl-7-amido-4-methylcoumarin (pH 7.4, 37°C); Eimeria tenella [Gras 2014]
- 330 mM-1 s-1 for Leu-Gly-Leu (pH 7.5, 30°C); Plasmodium falciparum [Dalal 2012]
- 4.24 mM-1 s-1 for L-Ala 4-nitroanilide (pH 7.2, 37°C); Plasmodium falciparum [Gonzalez-Bacerio 2014]
- 43 mM-1 s-1 for norleucyl-7-amido-4-methylcoumarin (pH 7.4, 37°C); Eimeria tenella [Gras 2014]
- 49 mM-1 s-1 for Leu-Gly-NH2 (pH 7.5, 30°C); Plasmodium falciparum [Dalal 2012]
- 5.42 mM-1 s-1 for L-Leu 4-nitroanilide (pH 7.2, 37°C); Plasmodium falciparum [Gonzalez-Bacerio 2014]
- 5.84 mM-1 s-1 for L-Arg 4-nitroanilide (pH 7.2, 37°C); Plasmodium falciparum [Gonzalez-Bacerio 2014]
- 6.24 mM-1 s-1 for L-Lys 4-nitroanilide (pH 7.2, 37°C); Plasmodium falciparum [Gonzalez-Bacerio 2014]
- 6.8 mM-1 s-1 for Leu-Gly (pH 7.5, 30°C); Plasmodium falciparum [Dalal 2012]
- 60 mM-1 s-1 for Leu-Gly-Pro (pH 7.5, 30°C); Plasmodium falciparum [Dalal 2012]
- 65 mM-1 s-1 for Lys-Ala (pH 7.5, 30°C); Plasmodium falciparum [Dalal 2012]
- 7.6 mM-1 s-1 for Ala-7-amido-4-methylcoumarin (pH 7.4, 37°C); Eimeria tenella [Gras 2014]
- 8.7 mM-1 s-1 for L-arginyl-2-naphthylamide (recombinant protein, pH 5.5, 37°C); Plasmodium falciparum [Ragheb 2011]
- 85 mM-1 s-1 for L-arginyl-2-naphthylamide (p120, pH 7.5, 37°C); Plasmodium falciparum [Ragheb 2011]
- 97 mM-1 s-1 for Leu-Leu (recombinant protein, pH 7.5, 37°C); Plasmodium falciparum [Ragheb 2011]

Specific activity:
- 3083 µmol/min/mg (purified enzyme); Gallus gallus [Ichishima 2004]

Function:
- malfunction (inhibition caused swelling of the parasite digestive vacuole and prevented proteolysis of hemoglobin derived oligopeptides, likely starving the parasite resulting in death); Plasmodium falciparum [Harbut 2011]
- malfunction (inhibition is lethal to parasites early in the life cycle, prior to the onset of hemoglobin degradation); Plasmodium falciparum [Harbut 2011]
- physiological function (synthesized as the precursor p120 form, targeted to the parasitophorous vacuole via the parasite endoplasmic reticulum/Golgi, where it is converted into the transient p96 form; p96 form is eventually redirected into the parasite to be converted into the processed p68 form that is only marginally delivered to the parasite foodvacuole); Plasmodium falciparum [Azimzadeh 2010]

Expression:
- isoform APN1 is present during the intracellular life cycle stages in both the parasite cytoplasm and the parasite nucleus; Eimeria tenella [Gras 2014]
- up-regulated (p120 form is expressed in ring stages at least 12 hours before p68 is detected); Plasmodium falciparum [Azimzadeh 2010]

Localisation:
- cytoplasm; Gallus gallus [Tanaka 1993a]
- cytoplasm (95% of the total activity); Gallus gallus [Ichishima 1989]
- cytoplasm (low activity); Gallus gallus [Ichishima 1989]
- extracellular (plasma of egg yolk); Gallus gallus [Ichishima 2004]
- nucleus (intraerythroytic parasite); Plasmodium falciparum [Ragheb 2011]
- vacuole (food vacuole of intraerythroytic parasite); Plasmodium falciparum [Ragheb 2011]
- vacuole (parasitophorous); Plasmodium falciparum [Azimzadeh 2010]

Source tissue:
- allantoic fluid (allantoic fluid concentrates proteolytic enzymes assumed to participate in digestive processes: aminopeptidase Ey, dipeptidyl peptidase-4, meprin A, and 72 kDa type IV collagenase preproprotein); Gallus gallus [Da Silva 2017]
- egg yolk; Gallus gallus [Ichishima 1989, Tanaka 1993a, Tanaka 1993b, Midorikawa 1998]
- egg yolk (plasma); Gallus gallus [Ichishima 2004]
- trophozoite; Plasmodium falciparum [Ragheb 2011]

Post-translational modification:
- glycoprotein; Gallus gallus [Tanaka 1993b, Ichishima 2004]
- proteolytic modification (isoform APN1 is synthesized as a 120-kDa precursor and cleaved into 96-, 68-, and 38-kDa forms during sporulation); Eimeria tenella [Gras 2014]

Variants:
- amino acid residue 192-1085 expressed as His-tagged protein in Escherichia coli BL21(DE3) Rosetta2; Plasmodium falciparum [Ragheb 2011]
- synthesis and cloning of an optimized gene, with a codon adaptation index and an average G/C content higher than the native gene. Optimal expression is achieved by induction with 1 mM IPTG at 37°C for 18 h. This allows obtaining 100 mg of recombinant enzyme per liter of culture medium. The protein shows only limited signs of proteolytic degradation, and purification in a single step by immobilized metal ion affinity chromatography increases purity 27fold; Plasmodium falciparum [Gonzalez-Bacerio 2014]

Subunits:
- the native enzyme contains 14% alpha helix and 68% beta-sheet, while the apoenzyme contains only 6% alpha helix, and 70% beta-sheet, tertiary structure; Gallus gallus [Ichishima 2004]
- x * 106130, calculated for recombinant protein including His-tag; Plasmodium falciparum [Gonzalez-Bacerio 2014]
- x * 120000, x * complex of 68000 and 35000 (generated by proteolytic cleveage within the loop sequence containing Leu-796 without N-terminal extension (residue 1-194)); Plasmodium falciparum [Ragheb 2011]
- dimer; Gallus gallus [Midorikawa 1998]
- dimer (2 * 150000); Gallus gallus [Tanaka 1993b]
- homohexamer (343000, gel filtration (357000 calculated)); Plasmodium falciparum [Harbut 2011]
- homohexamer (crystal structure analysis); Plasmodium falciparum [McGowan 2010]
- tetramer (4 * 37000, SDS-PAGE, His-tagged enzyme); Xanthomonas axonopodis [Santos 2007]
- tetramer (4 * 37250, dynamic light scattering, His-tagged enzyme); Xanthomonas axonopodis [Santos 2007]

Molecular weight:
- 106130 Da (x * 106130, calculated for recombinant protein including His-tag); Plasmodium falciparum [Gonzalez-Bacerio 2014]
- 120000 Da (x * 120000, x * complex of 68000 and 35000 (generated by proteolytic cleveage within the loop sequence containing Leu-796 without N-terminal extension (residue 1-194))); Plasmodium falciparum [Ragheb 2011]
- 148000 Da (His-tagged enzyme, SDS-PAGE); Xanthomonas axonopodis [Santos 2007]
- 149000 Da (His-tagged enzyme, dynamic light scattering); Xanthomonas axonopodis [Santos 2007]
- 150000 Da (2 * 150000); Gallus gallus [Tanaka 1993b]
- 300000 Da (low angle laser light scattering-HPLC); Gallus gallus [Tanaka 1993b]
- 343000 Da (gel filtration); Plasmodium falciparum [Harbut 2011]
- 360000 Da (plasma enzyme, gel filtration); Gallus gallus [Ichishima 1989]
- 37000 Da (4 * 37000, SDS-PAGE, His-tagged enzyme); Xanthomonas axonopodis [Santos 2007]
- 37250 Da (4 * 37250, dynamic light scattering, His-tagged enzyme); Xanthomonas axonopodis [Santos 2007]
- 700000 Da (granule enzyme, gel filtration); Gallus gallus [Ichishima 1989]

pH optimum:
- 6.5 (plasma enzyme); Gallus gallus [Ichishima 1989]
- 7.2-7.4; Plasmodium falciparum [Gonzalez-Bacerio 2014]
- 7.5; Gallus gallus, Plasmodium falciparum [Ichishima 2004, Azimzadeh 2010]
- 7.8 (granule enzyme); Gallus gallus [Ichishima 1989]

pH range:
- 5-8.5; Plasmodium falciparum [Ragheb 2011]
- 5.5-9.5 (pure native enzyme, substrate L-Leu-7-amido-4-methylcoumarin); Plasmodium falciparum [Azimzadeh 2010]

pI:
- 2.8 (isoelectric focusing, holoenzyme); Gallus gallus [Ichishima 2004]
- 4.4 (isoelectric focusing, asialo enzyme form); Gallus gallus [Ichishima 2004]

pH stability:
- 5-8.5 (at least 90% activity after 60 min); Plasmodium falciparum [Ragheb 2011]

Thermal stability:
- 30 °C (10 min, pH 7.5, plasma enzyme stable); Gallus gallus [Ichishima 1989]
- 60 °C (10 min, pH 7.5, 20% loss of plasma enzyme activity, activation of granule enzyme); Gallus gallus [Ichishima 1989]
- 70 °C (10 min, pH 7.5, complete loss of activity of plasma enzyme, 60% loss of activity of granule enzyme); Gallus gallus [Ichishima 1989]

Crystal structure:
- hanging drop vapour diffusion method; Plasmodium falciparum [McGowan 2010]
- in complex with inhibitor tosedostat. The inhibitor occupies the enzymes' putative product egress channels in addition to the substrate binding pockets. Inhibitor adopts different binding poses when bound to isoforms M1, and M17; Plasmodium falciparum [Drinkwater 2015]

Cloning:
- amino acid residue 192-1085 expressed in Escherichia coli; Plasmodium falciparum [Harbut 2011]
- expressed in Escherichia coli; Plasmodium falciparum [Velmourougane 2011]
- expressed in Escherichia coli BL21 (DE3) pLysS cells; Xanthomonas axonopodis [Santos 2007]
- expression in Escherichia coli; Plasmodium falciparum [Gonzalez-Bacerio 2014, Drinkwater 2015]
- gene apdE, DNA and amino acid sequence determination and analysis; Gallus gallus [Ichishima 2004]
- His-tagged p68 form expressed in Escherichia coli BL21(DE3); Plasmodium falciparum [Azimzadeh 2010]
- His-tagged protein (amino acid residue 79-605) expressed in Escherichia coli; Plasmodium falciparum [Harbut 2011]
- His-tagged truncated form expressed in Escherichia coli Rosetta2 BL21(DE3); Plasmodium falciparum [McGowan 2010]

Purification:
- amino acid residue 192-1085 as His-tagged protein: immobilized metal ion affinity chromatography (Ni2+), His-tag removed, gel filtration; Plasmodium falciparum [Ragheb 2011]
- enzyme form from egg yolk plasma fraction and from granule fraction; Gallus gallus [Ichishima 1989]
- from a modified parasite line expressing an enzyme with a C-terminal hemagglutinin tag: ion exchange chromatography, gel filtration; Plasmodium falciparum [Ragheb 2011]
- Hi-Trap Ni2+-chelating column chromatography; Xanthomonas axonopodis [Santos 2007]
- immobilized metal ion affinity chromatography (Ni2+), gel filtration; Plasmodium falciparum [McGowan 2010]
- p68 form, immobilized metal ion affinity chromatography (Ni2+); Plasmodium falciparum [Azimzadeh 2010]
- to homogeneity; Gallus gallus [Ichishima 2004]

Names used:
- aminopeptidase M17; Plasmodium falciparum [Drinkwater 2015]
- aminopeptidase N; Plasmodium falciparum [Harbut 2011]
- ANPEP; Gallus gallus [Da Silva 2017]
- APN1; Eimeria tenella [Gras 2014]
- Leucyl aminopeptidase; Plasmodium falciparum [Harbut 2011]
- M1 aminopeptidase; Plasmodium falciparum [Mistry 2014, Drinkwater 2015]
- M1 metalloaminopeptidase; Plasmodium falciparum [Velmourougane 2011]
- M1-family aminopeptidase; Plasmodium falciparum [Ragheb 2011]
- M17 aminopeptidase; Plasmodium falciparum [Mistry 2014]
- M17 leucyl aminopeptidase; Plasmodium falciparum [McGowan 2010]
- malaria M1 metalloaminopeptidase; Plasmodium falciparum [Velmourougane 2011]
- metallo-aminopeptidase M1; Plasmodium falciparum [Harbut 2011]
- Pf-LAP; Plasmodium falciparum [Harbut 2011]
- PfA-M1; Plasmodium falciparum [Harbut 2011]
- PfA-M1 (belongs to the M1 family and displays a strict aminopeptidase activity at pH 7.4 and a broad substrate spectrum); Plasmodium falciparum [Flipo 2007]
- PfA-M1 aminopeptidase (3 different forms p120, p96, p68); Plasmodium falciparum [Azimzadeh 2010]
- PfA-M17; Plasmodium falciparum [McGowan 2010]
- Xac2987; Xanthomonas axonopodis [Santos 2007]

References:
[Ichishima 1989] Ichishima, E.; Yamagata, Y.; Chiba, H.; Sawaguchi, K.; Tanaka, T. Soluble and bound forms of aminopeptidase in hen's egg yolk (1989), Agric. Biol. Chem., 53, 1867-1872.
[Tanaka 1993a] Tanaka, T.; Ichishima, E. Substrate specificity of aminopeptidase Ey from hens (Gallus domesticus) egg yolk (1993), Comp. Biochem. Physiol. B, 105, 105-110.
[Tanaka 1993b] Tanaka, T.; Ichishima, E. Molecular properties of aminopeptidase Ey as a zinc-metalloenzyme (1993), Int. J. Biochem., 25, 1681-1688.
[Midorikawa 1998] Midorikawa, T.; Abe, R.; Yamagata, Y.; Nakajima, T.; Ichishima, E. Isolation and characterization of cDNA encoding chicken egg yolk aminopeptidase Ey (1998), Comp. Biochem. Physiol. B, 119, 513-520.
[Ichishima 2004] Ichishima, E. Aminopeptidase Ey (2004), Handbook of Proteolytic Enzymes (2nd Edition), 1, 294-296.
[Flipo 2007] Flipo, M.; Beghyn, T.; Leroux, V.; Florent, I.; Deprez, B.P.; Deprez-Poulain, R.F. Novel selective inhibitors of the zinc plasmodial aminopeptidase PfA-M1 as potential antimalarial agents (2007), J. Med. Chem., 50, 1322-1334.
[Santos 2007] Santos, K.; Medrano, F.J. Expression, purification, and characterization of an aminopeptidase (Xac2987) with broad specificity from Xanthomonas axonopodis pv. citri (2007), Protein Expr. Purif., 52, 117-122.
[Ragheb 2011] Ragheb, D.; Dalal, S.; Bompiani, K.M.; Ray, W.K.; Klemba, M. Distribution and biochemical properties of an M1-family aminopeptidase in Plasmodium falciparum indicate a role in vacuolar hemoglobin catabolism (2011), J. Biol. Chem., 286, 27255-27265.
[Velmourougane 2011] Velmourougane, G.; Harbut, M.B.; Dalal, S.; McGowan, S.; Oellig, C.A.; Meinhardt, N.; Whisstock, J.C.; Klemba, M.; Greenbaum, D.C. Synthesis of new (-)-bestatin-based inhibitor libraries reveals a novel binding mode in the S1 pocket of the essential malaria M1 metalloaminopeptidase (2011), J. Med. Chem., 54, 1655-1666.
[Azimzadeh 2010] Azimzadeh, O.; Sow, C.; Geze, M.; Nyalwidhe, J.; Florent, I. Plasmodium falciparum PfA-M1 aminopeptidase is trafficked via the parasitophorous vacuole and marginally delivered to the food vacuole (2010), Malar. J., 9, 189.
[McGowan 2010] McGowan, S.; Oellig, C.A.; Birru, W.A.; Caradoc-Davies, T.T.; Stack, C.M.; Lowther, J.; Skinner-Adams, T.; Mucha, A.; Kafarski, P.; Grembecka, J.; Trenholme, K.R.; Buckle, A.M.; Gardiner, D.L.; Dalton, J.P.; Whisstock, J.C. Structure of the Plasmodium falciparum M17 aminopeptidase and significance for the design of drugs targeting the neutral exopeptidases (2010), Proc. Natl. Acad. Sci. USA, 107, 2449-2454.
[Harbut 2011] Harbut, M.B.; Velmourougane, G.; Dalal, S.; Reiss, G.; Whisstock, J.C.; Onder, O.; Brisson, D.; McGowan, S.; Klemba, M.; Greenbaum, D.C. Bestatin-based chemical biology strategy reveals distinct roles for malaria M1- and M17-family aminopeptidases (2011), Proc. Natl. Acad. Sci. USA, 108, E526-E534.
[Gras 2014] Gras, S.; Byzia, A.; Gilbert, F.B.; McGowan, S.; Drag, M.; Silvestre, A.; Niepceron, A.; Lecaille, F.; Lalmanach, G.; Brossier, F. Aminopeptidase N1 (EtAPN1), an M1 metalloprotease of the apicomplexan parasite Eimeria tenella, participates in parasite development (2014), Eukaryot. Cell, 13, 884-895.
[Mistry 2014] Mistry, S.N.; Drinkwater, N.; Ruggeri, C.; Sivaraman, K.K.; Loganathan, S.; Fletcher, S.; Drag, M.; Paiardini, A.; Avery, V.M.; Scammells, P.J.; McGowan, S. Two-pronged attack: dual inhibition of Plasmodium falciparum M1 and M17 metalloaminopeptidases by a novel series of hydroxamic acid-based inhibitors (2014), J. Med. Chem., 57, 9168-9183.
[Dalal 2012] Dalal, S.; Ragheb, D.R.; Klemba, M. Engagement of the S1, S1' and S2' subsites drives efficient catalysis of peptide bond hydrolysis by the M1-family aminopeptidase from Plasmodium falciparum (2012), Mol. Biochem. Parasitol., 183, 70-77.
[Gonzalez-Bacerio 2014] Gonzalez-Bacerio, J.; Osuna, J.; Ponce, A.; Fando, R.; Figarella, K.; Mendez, Y.; Charli, J.L.; Chavez, M.D. High-level expression in Escherichia coli, purification and kinetic characterization of Plasmodium falciparum M1-aminopeptidase (2014), Protein Expr. Purif., 104C, 103-114.
[Drinkwater 2015] Drinkwater, N.; Bamert, R.S.; Kannan Sivaraman, K.; Paiardini, A.; McGowan, S. X-ray crystal structures of an orally available aminopeptidase inhibitor, tosedostat, bound to anti-malarial drug targets PfA-M1 and PfA-M17 (2015), Proteins, 83, 789-795.
[Da Silva 2017] Da Silva, M.; Labas, V.; Nys, Y.; Réhault-Godbert, S. Investigating proteins and proteases composing amniotic and allantoic fluids during chicken embryonic development (2017), Poult. Sci., 96, 2931-2941 .